ANKRD27: pathway-derived functional interactions
Reactome functional interaction network. Organism: Homo sapiens.

ANKRD27 acts on [catalysis] CHM, CHML, GDI1, GDI2, RAB21.